Dihydrotestosterone synthesis pathways from inactive androgen 5Alpha-androstane-3B,17Beta-diol in prostate cancer cells: Inhibition of intratumoural 3Beta-hydroxysteroid dehydrogenase activities by abiraterone
Dihydrotestosterone synthesis pathways from inactive androgen 5α-androstane-3β,17β-diol in prostate cancer cells: Inhibition of intratumoural 3β-hydroxysteroid dehydrogenase activities by abiraterone. Takashi Ando, et al. Sci Rep. 2016;6:32198. PMC4999866, F1

C21 steroids (pregnenolone and progesterone) are converted to androgens, such as dehydroepiandrosterone (DHEA) and androstenedione (A-dione) by the sequential hydroxylase and lyase activities of CYP17A1 in the adrenal gland. Enzymes such as 3β-hydroxysteroid dehydrogenase (3β-HSD), 17β-hydroxysteroid dehydrogenase (17β-HSD) and steroid 5α-reductase (5α-SRD) participate in the intratumoural androgen metabolic pathway. The enzyme 3β-HSD metabolises DHEA to A-dione, Δ5-androstenediol (Δ5-Adiol) to testosterone (T) and epiandrosterone (EpiAND) to androstanedione (5α-A-dione). Dihydrotestosterone (DHT) is reduced to 5α-androstane-3α, 17β -diol (3α-diol) and 5α-androstane-3β, 17β-diol (3β-diol) by 3α-hydroxysteroid dehydrogenase (3α-HSD) and 3β-HSD, respectively. 3β-diol is hydroxylated by cytochrome P450-7B1 (CYP7B1) to triols.

Automatic matches of the figure's words to Homo sapiens gene names (unchecked): TBL1XR1, DHRS9, CYP7B1, CYP17A1
